MNXR134124: tripeptide aminopeptidase

Reaction: L-leucine (MNXM1106761) + Leucyl-leucine (MNXM1371210) = L-Leucyl-L-leucyl-L-leucine (MNXM168145) + H2O (WATER)
Mass and charge balanced.
Compounds:
- L-leucine (MNXM1106761; chebi:57427), C6H13NO2, charge 0, SMILES CC(C)C[C@H]([NH3+])C(=O)[O-]
- Leucyl-leucine (MNXM1371210; chebi:6418), C12H24N2O3, charge 0, SMILES CC(C)CC(N)C(=O)NC(CC(C)C)C(=O)O
- L-Leucyl-L-leucyl-L-leucine (MNXM168145; sabiorkM:24793), C18H35N3O4, charge 0, SMILES CC(C)CC(N)C(O)=NC(CC(C)C)C(O)=NC(CC(C)C)C(=O)O
- H2O (WATER; mnx:WATER), H2O, charge 0, SMILES [H]O[H]
EC numbers: 3.4.11.4 (tripeptide aminopeptidase)

The same reaction in each source database:
- SABIO-RK 9933: H2O + L-Leucyl-L-leucyl-L-leucine = L-Leucine + L-Leucyl-L-leucine
